EC 3.4.21.34: plasma kallikrein (BRENDA) (part 2 of 5)
Reaction: selective cleavage of some Arg-/- and Lys-/- bonds, including Lys-/-Arg and Arg-/-Ser in (human) kininogen to release bradykinin

Substrates and products:
- based on the reactive site sequence of Bauhinia ungulata Xa inhibitor peptides; Homo sapiens, Sus scrofa [Oliva 1999]
- belongs to the peptidase family S1, plasma kallikrein subfamily; Homo sapiens, Rattus norvegicus, Mus musculus [Boeckmann 2003]
- kininogen domain structure, overview; Homo sapiens [Sainz 2007]
- no activity with o-aminobenzoyl-RPGLPVRFESPL-N-(2,4-dinitrophenyl)-ethylene diamine and o-aminobenzoyl-FESPLRINIIKE-N-(2,4-dinitrophenyl)-ethylene diamine, which are based on the Bauhinia bauhinioides inhibitor protein reactive site sequence; Homo sapiens [Oliva 2001a]
- peptides with Pro at P2 are poor substrates; Homo sapiens [Pathak 2013]
- substrate specificity requirements; Homo sapiens [Almeida 2000]
- substrate specificity requirements, very low activity with the equivalent of rat prorenin to the cleavage site and with the peptide o-aminobenzoyl-NVTSPVQ-N-(2,4-dinitrophenyl)-ethylene diamine, activation of rat prorenin requires a different enzyme and/or mechanism; Rattus norvegicus [Almeida 2000]
- 2-aminobenzoic acid-Gly-Phe-Ser-Pro-Phe-Arg-Ser-Ser-Arg-Gln-N-(2,4-dinitrophenyl)ethylenediamine + H2O -> 2-aminobenzoic acid-Gly-Phe-Ser-Pro-Phe-Arg + Ser-Ser-Arg-Gln-N-(2,4-dinitrophenyl)ethylenediamine; Homo sapiens [Gozzo 2006]
- 2-aminobenzoyl-MISLMKRPPGFSPFRSSRI-NH2 + H2O -> 2-aminobenzoyl-MISLMK + RPPGFSPFRSSRI-NH2; Homo sapiens [Lima 2008]
- Ac-AGLTR-4-nitroanilide + H2O -> Ac-AGLTR + 4-nitroaniline (chromogenic substrate based on the C1s cleavage site in complement component C4); Homo sapiens [Hayashi 2002]
- Ac-Phe-Arg-4-nitroanilide synthetic fluorogenic substrate; products: Ac-Phe-Arg + 4-nitroaniline; Homo sapiens [Oliva 2001b]
- acetyl-Phe-Arg-4-nitroanilide + H2O -> ?; Homo sapiens [Gozzo 2006]
- apelin-17 + H2O -> KFR + ? (the enzyme cleaves the first three N-terminal amino acids (KFR) of apelin-17); Homo sapiens [Fischer 2019]
- benzoyl-Pro-Phe-Arg-4-nitroanilide + H2O => benzoyl-Pro-Phe-Arg + 4-nitroaniline; Homo sapiens [Briseid 2002]
- complement component C4 + H2O -> ? (substrate is only cleaved in vitro, not in vivo); Homo sapiens [Hayashi 2002]
- D-butyl-cyclohexylalanine-arginine-4-nitroanilide + H2O -> D-butyl-cyclohexylalanine-arginine + 4-nitroaniline; Homo sapiens [Tang 2005]
- D-Phe-Phe-Arg-4-methylcoumarin 7-amide -> D-Phe-Phe-Arg + 7-amino-4-methylcoumarin; Mus musculus [Seidah 1990]
- D-Pro-Phe-Arg-4-nitroanilide + H2O -> D-Pro-Phe-Arg + 4-nitroaniline; Homo sapiens [Evans 1996, Tada 1998, Earl 2011, Abdallah 2010, Partridge 2019]
- D-Pro-Phe-Arg-4-nitroanilide + H2O -> D-Pro-Phe-Arg + 4-nitroaniline (plasma kallikrein-selective substrate); Homo sapiens [Vergiliana 2010]
- D-Pro-Phe-Arg-4-nitroanilide + H2O -> D-Pro-Phe-Arg + 4-nitroaniline (synthetic fluorogenic substrate); Homo sapiens [Tada 2001]
- D-Pro-Phe-Arg-4-nitroanilide + H2O => D-Pro-Phe-Arg + 4-nitroaniline; Homo sapiens [Parthasarathy 2002, Fukumizu 1999, Okada 2000, Hayashi 2002, Kirchhofer 2003, Sulikowski 2002, Briseid 2002]
- D-Pro-Phe-Arg-7-amido-4-methylcoumarin + H2O -> D-Pro-Phe-Arg + 7-amino-4-methylcoumarin; Homo sapiens [Ottaiano 2017]
- D-Pro-Phe-Arg-p-nitroanilide + H2O -> D-Pro-Phe-Arg + p-nitroaniline; Homo sapiens [Rosatelli 2005]
- D-Val-Leu-Arg-4-nitroanilide + H2O -> D-Val-Leu-Arg + 4-nitroaniline; Lachesis muta [Diniz 1992]
- factor XI + H2O -> activated factor XI + ? (proteolytic activation); Homo sapiens [Sainz 2007]
- factor XII + H2O -> ? (activation of factor XII); Homo sapiens [Fukumizu 1999, Rojkjaer 1999]
- factor XII + H2O -> ? (activation of the factor XII, bound to negatively charged surfaces); Homo sapiens, Rattus norvegicus, Mus musculus [Boeckmann 2003]
- factor XII + H2O -> activated factor XII + ? (proteolytic activation); Homo sapiens [Gozzo 2006]
- factor XII-2 + H2O -> activated factor XII-2 + H2O; Sus scrofa [Mashiko 1996]
- Glu-Pro-Arg-4-nitroanilide + H2O -> Glu-Pro-Arg + 4-nitroaniline; Homo sapiens [Briseid 2002]
- H-D-Pro-Phe-Arg-4-nitroanilide + H2O -> ? (i.e. S2302, a chromogenic substrate); Homo sapiens [Gozzo 2006]
- high-molecular-weight kininogen + H2O -> high-molecular-weight kinin + bradykinin (product: bradykinin is Arg-Pro-Pro-Gly-Phe-Ser-Pro-Phe-Arg); Homo sapiens [Gozzo 2006, Sainz 2007]
- ISLMKRPPGFSPFRSSR + H2O -> ISLMKR + RPPGFSPFR + SSR (RPPGFSPFR is bradykinin, synthetic peptide containing the internal kinin sequence, 2 cleavage sites, the C-terminal one being preferred); Homo sapiens [Dulinski 2003]
- kininogen + H2O -> bradykinin + ?; Homo sapiens, Lachesis muta, Rattus norvegicus [Evans 1996, Diniz 1992, Paquin 1989]
- kininogen + H2O -> bradykinin + ? (cleaves Lys-Arg and Arg-Ser bonds in kininogen to produce bradykinin); Homo sapiens [Van der Graaf 1982]
- kininogen + H2O -> bradykinin + fragment of kininogen; Homo sapiens [Cavalcanti 2002, Oliva 2001a, Tada 2001, Fukumizu 1999, Rojkjaer 1999, Cerf 2000]
- kininogen + H2O -> bradykinin + fragment of kininogen (high-molecular weight substrate, serine protease); Homo sapiens [Gozzo 2002]
- kininogen + H2O -> bradykinin + fragments of kininogen (high-molecular weight kininogen); Homo sapiens, Rattus norvegicus [Boeckmann 2003]
- kininogen + H2O -> bradykinin + fragments of kininogen (high-molecular weight kininogen, preferred substrate); Homo sapiens [Dulinski 2003]
- kininogen + H2O -> bradykinin + fragments of kininogen (human high-molecular weight kininogen); Mus musculus [Boeckmann 2003]
- kininogen + H2O -> bradykinin + fragments of kininogen (low-molecular weight kininogen, low activity); Homo sapiens [Dulinski 2003]
- kininogen + H2O -> heavy chain of kininogen + modified light chain of kininogen + bradykinin (high molecular weight substrate, serine protease; product: MW of products: 63 kDa, 45 kDa, and 13 kDa, respectively); Homo sapiens [Parthasarathy 2002]
- may play a role in invasion of the host immune response; products: (not stated); Schistosoma mansoni [Cocude 1999]
- modified kininogen + H2O -> bradykinin + fragments of kininogen (high-molecular weight kininogen digested by human neutrophil elastase); Homo sapiens [Dulinski 2003]
- modified kininogen + H2O -> bradykinin + fragments of kininogen (low-molecular weight kininogen digested by human neutrophil elastase, 26 amino acids cleaved off, is a better substrate than native low-molecular weight kininogen); Homo sapiens [Dulinski 2003]
- N-acetyl-Phe-Arg-4-nitroanilide + H2O -> N-acetyl-Phe-Arg + 4-nitroaniline; Lachesis muta [Diniz 1992]
- N-benzoyl-Phe-Val-Arg-4-nitroanilide + H2O -> N-benzoyl-Phe-Val-Arg + 4-nitroaniline; Lachesis muta [Diniz 1992]
- N-benzoyl-Pro-Phe-Arg-4-nitroanilide -> N-benzoyl-Pro-Phe-Arg + 4-nitroaniline; Homo sapiens [Heimark 1981]
- N-benzyloxycarbonyl-Ala-Lys-Arg-4-methylcoumarin 7-amide -> N-benzyloxycarbonyl-Ala-Lys-Arg + 7-amino-4-methylcoumarin; Rattus norvegicus [Paquin 1989]
- N-butyl-(R)-cyclohexylalanyl-L-Arg-p-nitroanilide + H2O -> N-butyl-(R)-cyclohexylalanyl-L-Arg + p-nitroaniline (i.e. Pefachrome PK); Homo sapiens [Tang 2005]
- Nalpha-Benzoyl-L-Arg ethyl ester + H2O -> Nalpha-Benzoyl-L-Arg + ethanol; Homo sapiens, Bos taurus [Nagase 1981, Colman 1976]
- Nalpha-toluenesulfonyl-L-arginine methyl ester + H2O -> Nalpha-toluenesulfonyl-L-arginine + methanol; Homo sapiens, Bos taurus [Colman 1976]
- neuropeptide Y3-36 + H2O -> neuropeptide Y3-35 + L-tyrosine (optimal kallikrein concentration is 5 microg/ml, cleavage of around 70% of neuropeptide Y3-36. Higher concentrations of kallikrein conversely results in a decrease of NPY3-35 levels without an increase of neuropeptide Y3-36 levels, suggesting that high concentrations of kallikrein enable additional and nonspecific neuropeptide Y cleavages); Homo sapiens [Abid 2009]
- o-aminobenzoyl-FSAPMKRLTLGNTTQ-N-(2,4-dinitrophenyl)-ethylene diamine + H2O -> o-aminobenzoyl-FSAPMK + RLTLGNTTQ-N-(2,4-dinitrophenyl)-ethylene diamine (product: 18% of product formed, identification by mass spectroscopy); Homo sapiens [Almeida 2000]
- o-aminobenzoyl-FSAPMKRLTLGNTTQ-N-(2,4-dinitrophenyl)-ethylene diamine + H2O -> o-aminobenzoyl-FSAPMKR + LTLGNTTQ-N-(2,4-dinitrophenyl)-ethylene diamine (product: 82% of product formed, identification by mass spectroscopy); Homo sapiens [Almeida 2000]
- o-aminobenzoyl-FSQAMKRLTLGNTTQ-N-(2,4-dinitrophenyl)-ethylene diamine + H2O -> o-aminobenzoyl-FSQAMK + RLTLGNTTQ-N-(2,4-dinitrophenyl)-ethylene diamine (product: 35% of product formed, identification by mass spectroscopy); Homo sapiens [Almeida 2000]
- o-aminobenzoyl-FSQAMKRLTLGNTTQ-N-(2,4-dinitrophenyl)-ethylene diamine + H2O -> o-aminobenzoyl-FSQAMKR + LTLGNTTQ-N-(2,4-dinitrophenyl)-ethylene diamine (product: 65% of product formed, identification by mass spectroscopy); Homo sapiens [Almeida 2000]
- o-aminobenzoyl-FSQFMKRLTLGNTTQ-N-(2,4-dinitrophenyl)-ethylene diamine + H2O -> o-aminobenzoyl-FSQFMK + RLTLGNTTQ-N-(2,4-dinitrophenyl)-ethylene diamine (product: 71% of product formed, identification by mass spectroscopy); Homo sapiens [Almeida 2000]
- o-aminobenzoyl-FSQFMKRLTLGNTTQ-N-(2,4-dinitrophenyl)-ethylene diamine + H2O -> o-aminobenzoyl-FSQFMKR + LTLGNTTQ-N-(2,4-dinitrophenyl)-ethylene diamine (product: 29% of product formed, identification by mass spectroscopy); Homo sapiens [Almeida 2000]
- o-aminobenzoyl-FSQGMKRLTLGNTTQ-N-(2,4-dinitrophenyl)-ethylene diamine + H2O -> o-aminobenzoyl-FSQGMK + RLTLGNTTQ-N-(2,4-dinitrophenyl)-ethylene diamine (product: 52% of product formed, identification by mass spectroscopy); Homo sapiens [Almeida 2000]
- o-aminobenzoyl-FSQGMKRLTLGNTTQ-N-(2,4-dinitrophenyl)-ethylene diamine + H2O -> o-aminobenzoyl-FSQGMKR + LTLGNTTQ-N-(2,4-dinitrophenyl)-ethylene diamine (product: 48% of product formed, identification by mass spectroscopy); Homo sapiens [Almeida 2000]
- o-aminobenzoyl-FSQPAKRLTLGNTTQ-N-(2,4-dinitrophenyl)-ethylene diamine + H2O -> o-aminobenzoyl-FSQPAK + RLTLGNTTQ-N-(2,4-dinitrophenyl)-ethylene diamine (product: 28% of product formed, identification by mass spectroscopy); Homo sapiens [Almeida 2000]
- o-aminobenzoyl-FSQPAKRLTLGNTTQ-N-(2,4-dinitrophenyl)-ethylene diamine + H2O -> o-aminobenzoyl-FSQPAKR + LTLGNTTQ-N-(2,4-dinitrophenyl)-ethylene diamine (product: 72% of product formed, identification by mass spectroscopy); Homo sapiens [Almeida 2000]
- o-aminobenzoyl-FSQPMARLTLGNTTQ-N-(2,4-dinitrophenyl)-ethylene diamine + H2O -> o-aminobenzoyl-FSQPMAR + LTLGNTTQ-N-(2,4-dinitrophenyl)-ethylene diamine (product: identification by mass spectroscopy); Homo sapiens [Almeida 2000]
- o-aminobenzoyl-FSQPMKALTLGNTTQ-N-(2,4-dinitrophenyl)-ethylene diamine + H2O -> o-aminobenzoyl-FSQPMK + ALTLGNTTQ-N-(2,4-dinitrophenyl)-ethylene diamine (product: identification by mass spectroscopy); Homo sapiens [Almeida 2000]
- o-aminobenzoyl-FSQPMKRATLGNTTQ-N-(2,4-dinitrophenyl)-ethylene diamine + H2O -> o-aminobenzoyl-FSQPMK + RATLGNTTQ-N-(2,4-dinitrophenyl)-ethylene diamine (product: 13% of product formed, identification by mass spectroscopy); Homo sapiens [Almeida 2000]
- o-aminobenzoyl-FSQPMKRATLGNTTQ-N-(2,4-dinitrophenyl)-ethylene diamine + H2O -> o-aminobenzoyl-FSQPMKR + ATLGNTTQ-N-(2,4-dinitrophenyl)-ethylene diamine (product: 87% of product formed, identification by mass spectroscopy); Homo sapiens [Almeida 2000]
- o-aminobenzoyl-FSQPMKRLALGNTTQ-N-(2,4-dinitrophenyl)-ethylene diamine + H2O -> o-aminobenzoyl-FSQPMK + RLALGNTTQ-N-(2,4-dinitrophenyl)-ethylene diamine (product: 30% of product formed, identification by mass spectroscopy); Homo sapiens [Almeida 2000]
- o-aminobenzoyl-FSQPMKRLALGNTTQ-N-(2,4-dinitrophenyl)-ethylene diamine + H2O -> o-aminobenzoyl-FSQPMKR + LALGNTTQ-N-(2,4-dinitrophenyl)-ethylene diamine (product: 70% of product formed, identification by mass spectroscopy); Homo sapiens [Almeida 2000]
- o-aminobenzoyl-FSQPMKRLTAGNTTQ-N-(2,4-dinitrophenyl)-ethylene diamine + H2O -> o-aminobenzoyl-FSQPMKR + LTAGNTTQ-N-(2,4-dinitrophenyl)-ethylene diamine (product: identification by mass spectroscopy); Homo sapiens [Almeida 2000]
- o-aminobenzoyl-FSQPMKRLTLANTTQ-N-(2,4-dinitrophenyl)-ethylene diamine + H2O -> o-aminobenzoyl-FSQPMK + RLTLANTTQ-N-(2,4-dinitrophenyl)-ethylene diamine (product: 20% of product formed, identification by mass spectroscopy); Homo sapiens [Almeida 2000]
- o-aminobenzoyl-FSQPMKRLTLANTTQ-N-(2,4-dinitrophenyl)-ethylene diamine + H2O -> o-aminobenzoyl-FSQPMKR + LTLANTTQ-N-(2,4-dinitrophenyl)-ethylene diamine (product: 80% of product formed, identification by mass spectroscopy); Homo sapiens [Almeida 2000]
- o-aminobenzoyl-FSQPMKRLTLGATTQ-N-(2,4-dinitrophenyl)-ethylene diamine + H2O -> o-aminobenzoyl-FSQPMK + RLTLGATTQ-N-(2,4-dinitrophenyl)-ethylene diamine (product: 19% of product formed, identification by mass spectroscopy); Homo sapiens [Almeida 2000]
- o-aminobenzoyl-FSQPMKRLTLGATTQ-N-(2,4-dinitrophenyl)-ethylene diamine + H2O -> o-aminobenzoyl-FSQPMKR + LTLGATTQ-N-(2,4-dinitrophenyl)-ethylene diamine (product: 81% of product formed, identification by mass spectroscopy); Homo sapiens [Almeida 2000]
- o-aminobenzoyl-FSQPMKRLTLGNTTQ-N-(2,4-dinitrophenyl)-ethylene diamine + H2O -> o-aminobenzoyl-FSQPMKR + LTLGNTTQ-N-(2,4-dinitrophenyl)-ethylene diamine (synthetic fluorogenic substrate derived from the amino acid sequence of human prorenin cleavage site; product: identification by mass spectroscopy); Homo sapiens [Almeida 2000]
- o-aminobenzoyl-GEFIKKSSFQ-N-(2,4-dinitrophenyl)-ethylene diamine + H2O -> o-aminobenzoyl-GEFIK + KSSFQ-N-(2,4-dinitrophenyl)-ethylene diamine (synthetic fluorogenic substrate; product: 67% of product formation, identification by mass spectroscopy); Rattus norvegicus [Almeida 2000]
- o-aminobenzoyl-GEFIKKSSFQ-N-(2,4-dinitrophenyl)-ethylene diamine + H2O -> o-aminobenzoyl-GEFIKK + SSFQ-N-(2,4-dinitrophenyl)-ethylene diamine (synthetic fluorogenic substrate; product: 33% of product formation, identification by mass spectroscopy); Rattus norvegicus [Almeida 2000]
- o-aminobenzoyl-GEFIKKSSFTNVTQ-N-(2,4-dinitrophenyl)-ethylene diamine + H2O -> o-aminobenzoyl-GEFIK + KSSFTNVTQ-N-(2,4-dinitrophenyl)-ethylene diamine (synthetic fluorogenic substrate; product: 62% of product formation, identification by mass spectroscopy); Rattus norvegicus [Almeida 2000]
- o-aminobenzoyl-GEFIKKSSFTNVTQ-N-(2,4-dinitrophenyl)-ethylene diamine + H2O -> o-aminobenzoyl-GEFIKK + SSFTNVTQ-N-(2,4-dinitrophenyl)-ethylene diamine (synthetic fluorogenic substrate; product: 38% of product formation, identification by mass spectroscopy); Rattus norvegicus [Almeida 2000]
- o-aminobenzoyl-IKKSSF-N-(2,4-dinitrophenyl)-ethylene diamine + H2O -> o-aminobenzoyl-IKK + SSF-N-(2,4-dinitrophenyl)-ethylene diamine (synthetic fluorogenic substrate; product: identification by mass spectroscopy); Rattus norvegicus [Almeida 2000]
- o-aminobenzoyl-LGMISLMKRPPGFSPFRSSRI-NH2 + H2O -> bradykinin + ?; Homo sapiens [Gozzo 2002]
- o-aminobenzoyl-VMIAALPRTMFIQ-N-(2,4-dinitrophenyl)-ethylene diamine + H2O -> ? (low activity, substrate sequence is based on the Bauhinia ungulata inhibitor protein reactive site sequence); Homo sapiens [Oliva 2001a]
- o-aminobenzoyl-VVISALPRTMFIQ-N-(2,4-dinitrophenyl)-ethylene diamine + H2O -> ? (substrate sequence is based on the Bauhinia variegata inhibitor protein reactive site sequence); Homo sapiens [Oliva 2001a]
- plasminogen + H2O -> plasmin + ? (proteolytic activation); Homo sapiens [Gozzo 2006]
- plasminogen + H2O => plasmin + ? (activation of plasminogen); Homo sapiens [Fukumizu 1999, Rojkjaer 1999]
- pro-hepatocyte growth factor + H2O -> hepatocyte growth factor beta-chain + hepatocyte growth factor alpha-chain + 10 kDa fragment of the alpha-chain (i.e. HGF, two independent cleavage sites: Arg494-Val495, kinetically preferred, and Arg424-His425, recombinant mutant HGF R424A/R494E is no substrate; product: activation of hepatocyte growth factor); Homo sapiens [Peek 2002]
- Pro-Phe-Arg-7-amido-4-methylcoumarin + H2O -> ?; Homo sapiens [Stoop 2010]
- pro-urokinase + H2O -> urokinase + ? (activation of pro-urokinase); Homo sapiens [Fukumizu 1999, Rojkjaer 1999]
- Prorenin + H2O => Renin + ? (activation of human prorenin); Homo sapiens [Almeida 2000]
- Prorenin + H2O => Renin + ? (activation of prorenin); Homo sapiens, Rattus norvegicus, Mus musculus [Boeckmann 2003]
- Prorenin + H2O => Renin + ? (rat prorenin, very low activity); Rattus norvegicus [Almeida 2000]
- RPGLPVRFESPLRINIIKE + H2O -> RPGLPVR + FESPLRINIIKE (peptide based on the reactive site of the Bauhinia bauhinioides inhibitor protein, similar to the kinin moiety in human kininogen); Homo sapiens [Oliva 2001a]
- RPGLPVRFESPLRINIIKE + H2O => RPGLPVRFESPLR + INIIKE (peptide based on the reactive site of the Bauhinia bauhinioides inhibitor protein, similar to the kinin moiety in human kininogen; product: main products); Homo sapiens [Oliva 2001a]
- S-2302 + H2O -> ?; Homo sapiens [Ravindran 2012]
- Z-Phe-Arg-7-amido-4-methylcoumarin + H2O -> ?; Homo sapiens [Almeida 2010]

Activators (+):
- activation of prekallikrein to active kallikrein proceeds via hydrolysis of the bond Arg371-Ile372 leading to formation of 2 chains connected via 2 disulfide bonds; Homo sapiens [Cerf 2000]
- binding to negatively charged surfaces activates the enzyme; Homo sapiens, Rattus norvegicus, Mus musculus [Boeckmann 2003]
- mesothelial cells activate the plasma kallikrein-kinin system during pleural inflammation; Homo sapiens [Varano Della Vergiliana 2011]
- prekallikrein activation mechanism, in vitro activated when expose to artificial negatively charged surfaces, in vivo activated as prekallikrein/kininogen complex by an antipain sensitive protease; Homo sapiens [Rojkjaer 1999]
- prekallikrein proteolysis/activation is influenced by H-kininogen/glycosaminoglycans assembly and controls plasma kallikrein activity; Homo sapiens [Veronez 2014]
- transformed lung epithelial cells express urokinase plasminogen activator receptor, cytokeratin 1 and gC1qR, and assembly of the kininogen-plasma prekallikrein complex on both transformed cell lines and primary human bronchial epithelial cells results in the formation of plasma kallikrein and liberation of bradykinin from kininogen; Homo sapiens [Vergiliana 2010]
- activated factor XII; Mus musculus [Renne 2015]
- coagulation factor XIIa; Homo sapiens, Mus musculus [Pathak 2013, Feener 2013]
- dermatan sulfate (dermatan sulfate induces contact activation and activates plasma kallikrein-mediated cleavage of factor H); Homo sapiens [Saito 2008]
- Factor XII (essential for activation on artificial surfaces); Homo sapiens [Rojkjaer 1999]
- factor XIIa; Mus musculus, Rattus norvegicus, Macaca fascicularis, Homo sapiens [Kenniston 2014, Renne 2012, Bjoerkqvist 2013, Ottaiano 2017, Schmaier 2018, Goebel 2019]
- factor XIIa (activation by cleavage into light- and heavy-chain, that are linked by one or more disulfide bridges after cleavage); Homo sapiens, Rattus norvegicus, Mus musculus [Boeckmann 2003]
- factor XIIa (activation of prekallikrein); Homo sapiens [Fukumizu 1999]
- kininogen (dependent on in vivo, high molecular weight, in complex with prekallikrein); Homo sapiens [Rojkjaer 1999]
- Lima bean trypsin inhibitor; Homo sapiens [Hayashi 2002]
- prolylcarboxypeptidase; Homo sapiens [Ottaiano 2017]
- thrombin; Homo sapiens [Partridge 2019]
- Zn2+ (prekallikrein, required, optimal activation on cells at 0.008 mM, activation range 0.005-0.01 mM, higher concentration inhibit, regulatory role); Homo sapiens [Rojkjaer 1999]

References:
[Nagase 1981] Nagase, H.; Barrett, A.J. Human plasma kallikrein (1981), Biochem. J., 193, 187-192.
[Van der Graaf 1982] Van der Graaf, F.; Tans, G.; Bouma, B.N.; Griffin, J.H. Isolation and functional properties of the heavy and light chains of human plasma kallikrein (1982), J. Biol. Chem., 257, 14300-14305.
[Colman 1976] Colman, R.W.; Bagdasarian, A. Human kallikrein and prekallikrein (1976), Methods Enzymol., 45, 303-322.
[Mashiko 1996] Mashiko, H.; Kato, K.; Fujii, K.I.; Takahashi, H. Studies on factor XII in porcine plasma: purification and its conversion to activated form by porcine plasma kallikrein (1996), Biochim. Biophys. Acta, 1296, 198-206.
[Evans 1996] Evans, D.M.; Jones, D.M.; Pitt, G.R.; Suerias-Diaz, J.; Horton, J.; Ashworth, D.; Olsson, H.; Szelke, M. Selective inhibitors of plasma kallikrein (1996), Immunopharmacology, 32, 115-116.
[Oliva 1999] Oliva, M.L.V.; Andrade, S.; Batista, I.F.C.; Sampaio, M.U.; Juliano, M.; Fritz, H.; Auerswald, E.A.; Sampaio, C.A.M. Human plasma kallikrein and tissue kallikrein binding to a substrate based on the reactive site of a factor Xa inhibitor isolates from Bauhinia ungulata seeds (1999), Immunopharmacology, 45, 145-149.
[Diniz 1992] Diniz, M.R.V.; Oliveira, E.B. Purification and properties of a kininogenin from the venom of Lachesis muta (bushmaster) (1992), Toxicon, 30, 247-258.
[Tada 1998] Tada, M.; Wanaka, K.; Okamoto, S.; Okamoto, U.; Nakaya, Y.; Horie, N.; Hijkata-Okunomiya, A.; Tsuda, Y.; Okada, Y. Purification method for human plasma kallikrein by a new affinity chromatography (1998), Biol. Pharm. Bull., 21, 105-108.
[Seidah 1990] Seidah, N.G.; Sawyer, N.; Hamelin, J.; Mion, P.; Beaubien, G.; Brachpapa, L.; Rochemont, J.; Mbikay, M.; Chretien, M. Mouse plasma kallikrein: cDNA structure, enzyme characterization, and comparison of protein and mRNA levels among species (1990), DNA Cell Biol., 9, 737-748.
[Paquin 1989] Paquin, J.; Benjannet, S.; Sawyer, N.; Lazure, C.; Chretien, M.; Seidah, N.G. Rat plasma kallikrein: purification, NH2-terminal sequencing and development of a specific radioimmunoassay (1989), Biochim. Biophys. Acta, 999, 103-110.
[Heimark 1981] Heimark, R.L.; Davie, E.W. Bovine and human plasma prekallikrein (1981), Methods Enzymol., 80, 157-173.
[Boeckmann 2003] Boeckmann, B.; Bairoch, A.; Apweiler, R.; Blatter, M.C.; Estreicher, A.; Gasteiger, E.; Martin M.J.; Michoud, K.; O'Donovan, C.; Phan, I.; Pilbout, S.; Schneider, M. The SWISS-PROT protein knowledgebase and its supplement TrEMBL (2003), Nucleic Acids Res., 31, 365-370.
[Cavalcanti 2002] Cavalcanti, M.d.S.M.; Oliva, M.L.V.; Fritz, H.; Jochum, M.; Mentele, R.; Sampaio, M.; Coelho, L.C.B.B.; Batista, I.F.C.; Sampaio, C.A.M. Characterization of a Kunitz trypsin inhibitor with one disulfide bridge purified from Swartzia pickellii (2002), Biochem. Biophys. Res. Commun., 291, 635-639.
[Parthasarathy 2002] Parthasarathy, N.; Torti, S.V.; Torti, F.M. Ferritin binds to light chain of human H-kininogen and inhibits kallikrein-mediated bradykinin release (2002), Biochem. J., 365, 279-286.
[Almeida 2000] Almeida, P.C.; Chagas, J.R.; Cezari, M.H.; Juliano, M.A.; Juliano, L. Hydrolysis by plasma kallikrein of fluorogenic peptides derived from prorenin processing site (2000), Biochim. Biophys. Acta, 1479, 83-90.
[Oliva 2001a] Oliva, M.L.; Santomauro-Vaz, E.M.; Andrade, S.A.; Juliano, M.A.; Pott, V.J.; Sampaio, M.U.; Sampaio, C.A. Synthetic peptides and fluorogenic substrates related to the reactive site sequence of Kunitz-type inhibitors isolated from Bauhinia: interaction with human plasma kallikrein (2001), Biol. Chem., 382, 109-113.
[Dulinski 2003] Dulinski, R.; Suder, P.; Guevara-Lora, I.; Rapala-Kozik, M.; Potempa, J.; Silberring, J.; Imamura, T.; Travis, J.; Kozik, A. Attenuated kinin release from human neutrophil elastase-pretreated kininogens by tissue and plasma kallikreins (2003), Biol. Chem., 384, 929-937.
[Tada 2001] Tada, M.; Tsuda, Y.; Wanaka, K.; Hijikata-Okunomiya, A.; Horie, N.; Okamoto, U.; Okamoto, S.; Okada, Y. Isolation of plasma kallikrein by high efficiency affinity chromatography and its characterization (2001), Biol. Pharm. Bull., 24, 520-524.
[Fukumizu 1999] Fukumizu, A.; Tsuda, Y.; Wanaka, K.; Tada, M.; Okamoto, S.; Hijikata-Okunomiya, A.; Okada, Y. Amino acids and peptides. LIII. Synthesis and biological activities of some pseudo-peptide analogs of PKSI-527, a plasma kallikrein selective inhibitor: the importance of the peptide backbone (1999), Chem. Pharm. Bull., 47, 1141-1144.
[Okada 2000] Okada, Y.; Tsuda, Y.; Tada, M.; Wanaka, K.; Okamoto, U.; Hijikata-Okunomiya, A.; Okamoto, S. Development of potent and selective plasmin and plasma kallikrein inhibitors and studies on the structure-activity relationship (2000), Chem. Pharm. Bull., 48, 1964-1972.
[Oliva 2001b] Oliva, M.L.; Mendes, C.R.; Santomauro-Vaz, E.M.; Juliano, M.A.; Mentele, R.; Auerswald, E.A.; Sampaio, M.U.; Sampaio, C.A. Bauhinia bauhinioides plasma kallikrein inhibitor: interaction with synthetic peptides and fluorogenic peptide substrates related to the reactive site sequence (2001), Curr. Med. Chem., 8, 977-984.
[Rojkjaer 1999] Rojkjaer, R.; Schmaier, A.H. Activation of the plasma kallikrein/kinin system on endothelial cell membranes (1999), Immunopharmacology, 43, 109-114.
[Hayashi 2002] Hayashi, J.; Salomon, D.R.; Hugli, T.E. Elevated kallikrein activity in plasma from stable liver transplant recipients (2002), Int. Immunopharmacol., 2, 1667-1680.
[Gozzo 2002] Gozzo, A.J.; Nunes, V.A.; Carmona, A.K.; Nader, H.B.; von Dietrich, C.P.; Silveira, V.L.; Shimamoto, K.; Ura, N.; Sampaio, M.U.; Sampaio, C.A.; Araujo, M.S. Glycosaminoglycans affect the action of human plasma kallikrein on kininogen hydrolysis and inflammation (2002), Int. Immunopharmacol., 2, 1861-1865.
[Peek 2002] Peek, M.; Moran, P.; Mendoza, N.; Wickramasinghe, D.; Kirchhofer, D. Unusual proteolytic activation of pro-hepatocyte growth factor by plasma kallikrein and coagulation factor XIa (2002), J. Biol. Chem., 277, 47804-47809.
[Kirchhofer 2003] Kirchhofer, D.; Peek, M.; Li, W.; Stamos, J.; Eigenbrot, C.; Kadkhodayan, S.; Elliott, J.M.; Corpuz, R.T.; Lazarus, R.A.; Moran, P. Tissue expression, protease specificity, and Kunitz domain functions of hepatocyte growth factor activator inhibitor-1B (HAI-1B), a new splice variant of HAI-1 (2003), J. Biol. Chem., 278, 36341-36349.
[Cerf 2000] Cerf, M.E.; Raidoo, D.M. Immunolocalization of plasma kallikrein in human brain (2000), Metab. Brain Dis., 15, 315-323.
[Cocude 1999] Cocude, C.; Pierrot, C.; Cetre, C.; Fontaine, J.; Godin, C.; Capron, A.; Khalife, J. Identification of a developmentally regulated Schistosoma mansoni serine protease homologous to mouse plasma kallikrein and human factor I (1999), Parasitology, 118, 389-396.
[Sulikowski 2002] Sulikowski, T.; Bauer, B.A.; Patston, P.A. alpha1-Proteinase inhibitor mutants with specificity for plasma kallikrein and C1s but not C1 (2002), Protein Sci., 11, 2230-2236.
[Briseid 2002] Briseid, K.; Johannesen, S. Part of purified human plasma kallikrein removed together with a remaining IgG fraction - immunoblot experiments and functional tests (2002), Scand. J. Clin. Lab. Invest., 62, 21-24.
[Rosatelli 2005] Rosatelli, T.B.; Roselino, A.M.; Dellalibera-Joviliano, R.; Reis, M.L.; Donadi, E.A. Increased activity of plasma and tissue kallikreins, plasma kininase II and salivary kallikrein in pemphigus foliaceus (fogo selvagem) (2005), Br. J. Dermatol., 152, 650-657.
[Tang 2005] Tang, J.; Yu, C.L.; Williams, S.R.; Springman, E.; Jeffery, D.; Sprengeler, P.A.; Estevez, A.; Sampang, J.; Shrader, W.; Spencer, J.; Young, W.; McGrath, M.; Katz, B.A. Expression, crystallization, and three-dimensional structure of the catalytic domain of human plasma kallikrein (2005), J. Biol. Chem., 280, 41077-41089.
[Gozzo 2006] Gozzo, A.J.; Nunes, V.A.; Cruz-Silva, I.; Carmona, A.K.; Nader, H.B.; Faljoni-Alario, A.; Sampaio, M.U.; Araujo, M.S. Heparin modulation of human plasma kallikrein on different substrates and inhibitors (2006), Biol. Chem., 387, 1129-1138.
[Sainz 2007] Sainz, I.M.; Pixley, R.A.; Colman, R.W. Fifty years of research on the plasma kallikrein-kinin system: from protein structure and function to cell biology and in-vivo pathophysiology (2007), Thromb. Haemost., 98, 77-83.
[Saito 2008] Saito, A. Plasma kallikrein is activated on dermatan sulfate and cleaves factor H (2008), Biochem. Biophys. Res. Commun., 370, 646-650.
[Lima 2008] Lima, A.R.; Alves, F.M.; Angelo, P.F.; Andrade, D.; Blaber, S.I.; Blaber, M.; Juliano, L.; Juliano, M.A. S(1) and S(2) subsite specificities of human plasma kallikrein and tissue kallikrein 1 for the hydrolysis of peptides derived from the bradykinin domain of human kininogen (2008), Biol. Chem., 389, 1487-1494.
[Stoop 2010] Stoop, A.A.; Joshi, R.V.; Eggers, C.T.; Craik, C.S. Analysis of an engineered plasma kallikrein inhibitor and its effect on contact activation (2010), Biol. Chem., 391, 425-433.
[Abid 2009] Abid, K.; Rochat, B.; Lassahn, P.G.; Stoecklin, R.; Michalet, S.; Brakch, N.; Aubert, J.F.; Vatansever, B.; Tella, P.; De Meester, I.; Grouzmann, E. Kinetic study of neuropeptide Y (NPY) proteolysis in blood and identification of NPY3-35: a new peptide generated by plasma kallikrein (2009), J. Biol. Chem., 284, 24715-24724.
[Almeida 2010] Almeida, S.S.; Barros, C.C.; Moraes, M.R.; Russo, F.J.; Haro, A.S.; Rosa, T.S.; Alves, M.F.; Pesquero, J.B.; Carmona, A.K.; Bacurau, R.F.; Araujo, R.C. Plasma Kallikrein and Angiotensin I-converting enzyme N- and C-terminal domain activities are modulated by the insertion/deletion polymorphism (2010), Neuropeptides, 44, 139-143.
[Earl 2011] Earl, S.T.; Richards, R.; Johnson, L.A.; Flight, S.; Anderson, S.; Liao, A.; de Jersey, J.; Masci, P.P.; Lavin, M.F. Identification and characterisation of Kunitz-type plasma kallikrein inhibitors unique to Oxyuranus sp. snake venoms (2011), Biochimie, 94, 365-373.
[Vergiliana 2010] Vergiliana, J.F.; Asokananthan, N.; Stewart, G.A. Activation of the plasma kallikrein-kinin system on human lung epithelial cells (2010), Biol. Chem., 391, 1067-1077.
[Varano Della Vergiliana 2011] Varano Della Vergiliana, J.F.; Lansley, S.; Tan, A.L.; Creaney, J.; Lee, Y.C.; Stewart, G.A. Mesothelial cells activate the plasma kallikrein-kinin system during pleural inflammation (2011), Biol. Chem., 392, 633-642.
[Abdallah 2010] Abdallah, R.T.; Keum, J.S.; El-Shewy, H.M.; Lee, M.H.; Wang, B.; Gooz, M.; Luttrell, D.K.; Luttrell, L.M.; Jaffa, A.A. Plasma kallikrein promotes epidermal growth factor receptor transactivation and signaling in vascular smooth muscle through direct activation of protease-activated receptors (2010), J. Biol. Chem., 285, 35206-35215.
[Renne 2015] Renne, T. The vascular side of plasma kallikrein (2015), Blood, 125, 589-590.
[Ravindran 2012] Ravindran, S.; Schapira, M.; Patston, P.A. Modulation of C1-inhibitor and plasma kallikrein activities by type IV collagen (2012), Int. J. Biomater., 2012, 212417.
[Kenniston 2014] Kenniston, J.; Faucette, R.; Martik, D.; Comeau, S.; Lindberg, A.; Kopacz, K.; Conley, G.; Chen, J.; Viswanathan, M.; Kastrapeli, N.; Cosic, J.; Mason, S.; DiLeo, M.; Abendroth, J.; Kuzmic, P.; Ladner, R.; Edwards, T.; TenHoor, C.; Adelman, B.; Nixon, A.; Inhibition of plasma kallikrein by a highly specific active site blocking antibody (2014), J. Biol. Chem., 289, 23596-23608.
[Veronez 2014] Veronez, C.L.; Nascimento, F.D.; Melo, K.R.; Nader, H.B.; Tersariol, I.L.; Motta, G. The involvement of proteoglycans in the human plasma prekallikrein interaction with the cell surface (2014), PLoS ONE, 9, e91280.
[Renne 2012] Renne, T.; Gruber, A. Plasma kallikrein: Novel functions for an old protease (2012), Thromb. Haemost., 107, 1012-1013.
[Bjoerkqvist 2013] Bjoerkqvist, J.; Jaemsae, A.; Renne, T. Plasma kallikrein: the bradykinin-producing enzyme (2013), Thromb. Haemost., 110, 399-407.
[Pathak 2013] Pathak, M.; Wong, S.S.; Dreveny, I.; Emsley, J. Structure of plasma and tissue kallikreins (2013), Thromb. Haemost., 110, 423-433.
[Feener 2013] Feener, E.P.; Zhou, Q.; Fickweiler, W. Role of plasma kallikrein in diabetes and metabolism (2013), Thromb. Haemost., 110, 434-441.
[Ottaiano 2017] Ottaiano, T.F.; Andrade, S.S.; de Oliveira, C.; Silva, M.C.C.; Buri, M.V.; Juliano, M.A.; Girao, M.J.B.C.; Sampaio, M.U.; Schmaier, A.H.; Wlodawer, A.; Maffei, F.H.A.; Oliva, M.L.V. Plasma kallikrein enhances platelet aggregation response by subthreshold doses of ADP (2017), Biochimie, 135, 72-81 .
[Fischer 2019] Fischer, C.; Lamer, T.; Wang, W.; McKinnie, S.M.K.; Iturrioz, X.; Llorens-Cortes, C.; Oudit, G.Y.; Vederas, J.C. Plasma kallikrein cleaves and inactivates apelin-17 Palmitoyl- and PEG-extended apelin-17 analogs as metabolically stable blood pressure-lowering agents (2019), Eur. J. Med. Chem., 166, 119-124 .
[Schmaier 2018] Schmaier, A.H. Plasma prekallikrein its role in hereditary angioedema and health and disease (2018), Front. Med., 5, 3-3 .
[Partridge 2019] Partridge, J.R.; Choy, R.M.; Silva-Garcia, A.; Yu, C.; Li, Z.; Sham, H.; Metcalf, B. Structures of full-length plasma kallikrein bound to highly specific inhibitors describe a new mode of targeted inhibition (2019), J. Struct. Biol., 206, 170-182 .
[Goebel 2019] Goebel, K.; Asaridou, C.M.; Merker, M.; Eichler, S.; Herrmann, A.M.; Geuss, E.; Ruck, T.; Schuengel, L.; Groeneweg, L.; Narayanan, V.; Schneider-Hohendorf, T.; Gross, C.C.; Wiendl, H.; Kehrel, B.E.; Kleinschnitz, C.; Meuth, S.G. Plasma kallikrein modulates immune cell trafficking during neuroinflammation via PAR2 and bradykinin release (2019), Proc. Natl. Acad. Sci. USA, 116, 271-276 .